Protoporphyrin-IX biosynthesis in Burkholderia multivorans (strain ATCC 17616 / 249)

Class: Porphyrin-containing compound metabolism

Sub-pathway: 5-aminolevulinate from L-glutamyl-tRNA(Glu)
Step 1 of 2: Glutamyl-tRNA reductase, gene hemA (Bmul_2887), UniProt A9AJ67, EC 1.2.1.70
  (S)-4-amino-5-oxopentanoate + tRNA(Glu) + NADP(+) = L-glutamyl-tRNA(Glu) + NADPH + H(+) [RHEA:12344]
  Function: Catalyzes the NADPH-dependent reduction of glutamyl-tRNA(Glu) to glutamate 1-semialdehyde (GSA).
  Evidence for the pathway: by sequence model
Step 2 of 2: Glutamate-1-semialdehyde 2,1-aminomutase, gene hemL (Bmul_2436), UniProt A9AEU0, EC 5.4.3.8
  (S)-4-amino-5-oxopentanoate = 5-aminolevulinate [RHEA:14265]
  Cofactors: pyridoxal 5'-phosphate
  Location: Cytoplasm
  Evidence for the pathway: by sequence model

Sub-pathway: protoporphyrinogen-IX from coproporphyrinogen-III (O2 route)
Step 1 of 1: Oxygen-dependent coproporphyrinogen-III oxidase, gene hemF (Bmul_0982), UniProt A9AJJ8, EC 1.3.3.3
  coproporphyrinogen III + O2 + 2 H(+) = protoporphyrinogen IX + 2 CO2 + 2 H2O [RHEA:18257]
  Cofactors: a divalent metal cation
  Location: Cytoplasm
  Function: Involved in the heme biosynthesis. Catalyzes the aerobic oxidative decarboxylation of propionate groups of rings A and B of coproporphyrinogen-III to yield the vinyl groups in protoporphyrinogen-IX.
  Evidence for the pathway: by sequence model
